MNXR170741: reaction in the MetaNetX namespace

Reaction: (12R)-hydroxy-(9Z)-octadecenoyl-CoA (MNXM147608) + 1,2-di-(12R-hydroxy-9Z-octadecenoyl)-sn-glycerol (MNXM746217) = CoA (MNXM727276) + 1,2,3-tri-(12R-hydroxy-9Z-octadecenoyl)-glycerol (MNXM746197)
Mass and charge balanced.
Compounds:
- (12R)-hydroxy-(9Z)-octadecenoyl-CoA (MNXM147608; chebi:139559), C39H64N7O18P3S, charge -4, SMILES CCCCCC[C@@H](O)C/C=C\CCCCCCCC(=O)SCCNC(=O)CCNC(=O)[C@H](O)C(C)(C)COP(=O)([O-])OP(=O)([O-])OC[C@H]1O[C@@H](N2C=NC3=C2N=CN=C3N)[C@H](O)[C@@H]1OP(=O)([O-])[O-]
- 1,2-di-(12R-hydroxy-9Z-octadecenoyl)-sn-glycerol (MNXM746217; chebi:140525), C39H72O7, charge 0, SMILES CCCCCC[C@H](O)C/C=C\CCCCCCCC(=O)O[C@@H](CO)COC(=O)CCCCCCC/C=C/C[C@@H](O)CCCCCC
- CoA (MNXM727276; chebi:57287), C21H32N7O16P3S, charge -4, SMILES CC(C)(COP(=O)([O-])OP(=O)([O-])OC[C@H]1O[C@@H](N2C=NC3=C2N=CN=C3N)[C@H](O)[C@@H]1OP(=O)([O-])[O-])[C@@H](O)C(=O)NCCC(=O)NCCS
- 1,2,3-tri-(12R-hydroxy-9Z-octadecenoyl)-glycerol (MNXM746197; chebi:140471), C57H104O9, charge 0, SMILES CCCCCC[C@@H](O)C/C=C\CCCCCCCC(=O)OCC(COC(=O)CCCCCCC/C=C\C[C@H](O)CCCCCC)OC(=O)CCCCCCC/C=C\C[C@H](O)CCCCCC

The same reaction in each source database:
- Rhea 56536: 1,2-di-(12R-hydroxy-9Z-octadecenoyl)-sn-glycerol + (12R)-hydroxy-(9Z)-octadecenoyl-CoA = 1,2,3-tri-(12R-hydroxy-9Z-octadecenoyl)-glycerol + CoA
